 (BioModels MODEL2408040001): genome-scale metabolic model of an unnamed organism

The model has 1859 reactions, 1436 metabolites and 1208 genes. Metabolites by compartment: cytoplasm 1236, extracellular 200.

Subsystems (reactions, genes):
- Cell Envelope Biosynthesis: 238, 56
- Glycerophospholipid Metabolism: 218, 21
- Exchange: 216, 0
- Cofactor and Prosthetic Group Biosynthesis: 213, 169
- Transport, Membrane: 167, 172
- Alternate Carbon Metabolism: 115, 130
- Nucleotide Salvage Pathway: 104, 50
- Inorganic Ion Transport and Metabolism: 59, 67
- Membrane Lipid Metabolism: 45, 28
- Undecylprodigiosin Biosynthesis: 42, 22
- Arginine and Proline Metabolism: 37, 46
- Valine, Leucine, and Isoleucine Metabolism: 33, 39
- Tyrosine, Tryptophan, and Phenylalanine Metabolism: 31, 36
- Threonine and Lysine Metabolism: 24, 33
- Calcium-Dependent Antibiotics Biosynthesis: 22, 23
- Glycolysis/Gluconeogenesis: 21, 46
- Purine and Pyrimidine Biosynthesis: 21, 23
- Methionine Metabolism: 20, 19
- tRNA Charging: 20, 25
- Actinorhodin Biosynthesis: 19, 14
- Oxidative Phosphorylation: 17, 87
- Unassigned: 16, 28
- Histidine Metabolism: 15, 17
- Pentose Phosphate Pathway: 15, 26
- Cysteine Metabolism: 11, 19
- Murein Recycling: 11, 6
- Citric Acid Cycle: 10, 25
- Murein Biosynthesis: 10, 10
- Alanine and Aspartate Metabolism: 8, 11
- Anaplerotic Reactions: 8, 9
- Folate Metabolism: 8, 14
- Glycine and Serine Metabolism: 8, 13
- Inositol Phosphate Metabolism: 8, 10
- Pyruvate Metabolism: 7, 12
- Benzoate Metabolism: 6, 8
- Glutamate Metabolism: 6, 9
- Nitrogen Metabolism: 6, 17
- Propanoate Metabolism: 6, 12
- Teichoic Acid Biosynthesis: 5, 0
- Ectoine Biosynthesis: 4, 5
- Germicidin Biosynthesis: 4, 1
- Butanoate Metabolism: 3, 5
- Glyoxylate Metabolism: 2, 3

Biomass reaction S. coelicolor biomass objective function - with 75.7 GAM estimate: 0.00266 Coenzyme A + 0.00274 Nicotinamide adenine dinucleotide phosphate - reduced + 0.002744 Nicotinamide adenine dinucleotide phosphate + 71.6244 H2O + 0.003062 Nicotinamide adenine dinucleotide - reduced + 0.003066 Nicotinamide adenine dinucleotide + 0.60978 L-Alanine + 0.012379 Ammonium + 0.25085 L-Glutamate + 0.18343 L-Asparagine + 0.18599 L-Aspartate + 75.8105 ATP + 0.1418 L-Glutamine + 0.00258 Menaquinol 9 + 0.087643 Trehalose + 0.166453 UDPgalactose + 0.10035 GTP + 0.005085 S-Adenosyl-L-methionine + 0.022527 Putrescine + 0.55317 Glycine + 0.37332 L-Proline + 0.019494 1,5-Diaminopentane + 0.10195 L-Arginine + 0.002592 Flavin adenine dinucleotide oxidized + 0.004431 5-Methyltetrahydrofolate + 0.004581 5,6,7,8-Tetrahydrofolate + 0.21339 L-Serine + 0.26691 L-Threonine + 0.03275 L-Tryptophan + 0.17554 UTP + 0.083227 UDP-N-acetyl-D-glucosamine + 0.002198 Undecaprenyl diphosphate + 0.001286 Adenosylcobalamin + 0.008287 Pyridoxal 5'-phosphate + 0.008349 Biotin + 0.000674 Cu2+ + 0.001282 bis-molybdopterin guanine dinucleotide + 0.011698 [2Fe-2S] iron-sulfur cluster + 0.12059 L-Methionine + 0.08069 L-Cysteine + 2.4e-05 Co2+ + 0.006388 Fe2+ + 0.003306 Protoheme + 0.007428 Fe3+ + 0.005849 [4Fe-4S] iron-sulfur cluster + 0.005397 Riboflavin + 0.002427 Heme O + 0.13226 CTP + 0.010787 lipoate (protein bound) + 7e-06 Molybdate + 0.00235 molybdopterin guanine dinucleotide + 0.00446 5,10-Methylenetetrahydrofolate + 0.004185 mycothiol (reduced) + 0.002236 Siroheme + 0.00481 Thiamine diphosphate + 0.06539 L-Tyrosine + 0.004126 Sulfate + 0.07991 L-Histidine + 0.24831 L-Isoleucine + 0.13981 L-Leucine + 0.0708 L-Lysine + 0.13521 L-Phenylalanine + 0.22152 L-Valine + 0.016297 dATP + 0.042326 dCTP + 0.016297 dGTP + 0.042326 dTTP + 0.000213 cardiolipin (isotetratetradecanoyl, iso-C14:0) + 0.00061 cardiolipin (isotetrapentadecanoyl, iso-C15:0) + 0.001055 cardiolipin (ante-isotetrapentadecanoyl, ante-iso-C15:0) + 0.001238 cardiolipin (isotetrahexadecanoyl, iso-C16:0) + 0.000451 cardiolipin (isotetraheptadecanoyl, iso-C17:0) + 0.00097 cardiolipin (ante-isotetraheptadecanoyl, ante-iso-C17:0) + 9.8e-05 cardiolipin (tetratetradecanoyl, n-C14:0) + 6.1e-05 cardiolipin (tetrapentadecanoyl, n-C15:0) + 0.000287 cardiolipin (tetrahexadec-9-enoyl, n-C16:1) + 0.001116 cardiolipin (tetrahexadecanoyl, n-C16:0) + 0.000764 phosphatidylethanolamine (diisotetradecanoyl, iso-C14:0) + 0.002184 phosphatidylethanolamine (diisopentadecanoyl, iso-C15:0) + 0.003778 phosphatidylethanolamine (diante-isopentadecanoyl, ante-iso-C15:0) + 0.004433 phosphatidylethanolamine (diisohexadecanoyl, iso-C16:0) + 0.001616 phosphatidylethanolamine (diisoheptadecanoyl, iso-C17:0) + 0.003472 phosphatidylethanolamine (diante-isoheptadecanoyl, ante-iso-C17:0) + 0.000349 phosphatidylethanolamine (ditetradecanoyl, n-C14:0) + 0.000218 phosphatidylethanolamine (dipentadecanoyl, n-C15:0) + 0.001026 phosphatidylethanolamine (dihexadec-9enoyl, n-C16:1) + 0.003997 phosphatidylethanolamine (dihexadecanoyl, n-C16:0) + 5.9e-05 phosphatidylinositol (diisotetradecanoyl, iso-C14:0) + 0.000169 phosphatidylinositol (diisopentadecanoyl, iso-C15:0) + 0.000293 phosphatidylinositol (diante-isopentadecanoyl, ante-iso-C15:0) + 0.000344 phosphatidylinositol (diisohexadecanoyl, iso-C16:0) + 0.000125 phosphatidylinositol (diisoheptadecanoyl, iso-C17:0) + 0.000269 phosphatidylinositol (diante-isoheptadecanoyl, ante-iso-C17:0) + 2.7e-05 phosphatidylinositol (ditetradecanoyl, n-C14:0) + 1.7e-05 phosphatidylinositol (dipentadecanoyl, n-C15:0) + 8e-05 phosphatidylinositol (dihexadec-9enoyl, n-C16:1) + 0.00031 phosphatidylinositol (dihexadecanoyl, n-C16:0) + 0.000149 1,2-diisotetradecanoyl-sn-glycerol 3-phosphate + 0.000425 1,2-diisopentadecanoyl-sn-glycerol 3-phosphate + 0.000735 1,2-diante-isopentadecanoyl-sn-glycerol 3-phosphate + 0.000863 1,2-diisohexadecanoyl-sn-glycerol 3-phosphate + 0.000314 1,2-diisoheptadecanoyl-sn-glycerol 3-phosphate + 0.000676 1,2-diante-isoheptadecanoyl-sn-glycerol 3-phosphate + 6.8e-05 1,2-ditetradecanoyl-sn-glycerol 3-phosphate + 4.2e-05 1,2-dipentadecanoyl-sn-glycerol 3-phosphate + 0.0002 1,2-dihexadec-9-enoyl-sn-glycerol 3-phosphate + 0.000778 1,2-dihexadecanoyl-sn-glycerol 3-phosphate + 0.000796 Triacylglycerol (triisotetradecanoyl, iso-C14:0) + 0.002273 Triacylglycerol (triisopentadecanoyl, iso-C15:0) + 0.003933 Triacylglycerol (triante-isopentadecanoyl, ante-iso-C15:0) + 0.004614 Triacylglycerol (triisohexadecanoyl, iso-C16:0) + 0.001682 Triacylglycerol (triisoheptadecanoyl, iso-C17:0) + 0.003614 Triacylglycerol (triante-isoheptadecanoyl, ante-iso-C17:0) + 0.000364 Triacylglycerol (tritetradecanoyl, n-C14:0) + 0.000227 Triacylglycerol (tripentadecanoyl, n-C15:0) + 0.001068 Triacylglycerol (trihexadec-9-enoyl, n-C16:1) + 0.00416 Triacylglycerol (trihexadecanoyl, n-C16:0) + 0.030136 two disacharide linked murein units, tetrapeptide corsslinked tetrapeptide (A2pm->D-ala) (middle of chain) + 0.02984 two linked disacharide tetrapeptide murein units (uncrosslinked, middle of chain) + 0.003536 glycerol teichoic acid (n=25), unlinked, unsubstituted + 0.003536 glycerol teichoic acid (n=25), unlinked, D-ala substituted + 0.003536 glycerol teichoic acid (n=25), unlinked, glucose substituted + 0.154187 Glycogen + 0.004309 10-Formyltetrahydrofolate + 0.013699 Spermidine + 0.009842 Spermine + 0.004952 Calcium + 0.004952 Chloride + 0.000658 Mn2+ + 0.008253 magnesium + 0.000307 nickel + 0.18569 potassium + 0.000324 Zinc => 76.5855 H+ + 0.635847 Diphosphate + 75.7 ADP + 75.7 Phosphate + 0.24968 UDP